Pathway figure: Canonical pathways for cardiovascular disease
Paper: SERPINE 1 Links Obesity and Diabetes: A Pilot Study. Punit Kaur, et al. J Proteomics Bioinform. ;3(6):191-199. PMC2989686, Figure 4
Text mining of the figure suggests these Homo sapiens genes: CFB, MB, SERPINF2, CPB2, PLG, SERPINE1

Caption: Canonical pathways for cardiovascular disease. Schematic representation of networking in which SERPINE1 and SERPINF2 are found to be the key molecules in the extracellular space and the other members are linked with SERPINE1 by dotted and solid lines. The cardiovascular pathway is integrated by obesity and diabetes pathways. KF2B (cytoplasm) induces FN 1 (part of diabetes pathway) to induce SERPINE1 (part of both obesity and diabetes pathway) (extracellular space). Also, FN 1 induces SERPINF2 and SERPING 1 through PLG (extracellular space). SERPINE1 is induced by CLL (extracellular space) and indirectly by FN1 and PLG. However, all SERPINE1, SERPING1 and SERPINF2 interconnected with each other. Although SERPING1 interconnection was not clear in the diabetes pathway. Data is the sum of three independently performed experiments.
